Automatic matches of the figure's words to Homo sapiens gene names (unchecked): FADD, BID, BAX, CCND1, HMGB1, IL6, STAT3

Caption: Schematic diagram representing a model for GS-induced cytotoxicity in MM cells plausibly through the suppression of the JAK/STAT signaling pathway and induction of apoptosis.
Paper: Guggulsterone Induces Apoptosis in Multiple Myeloma Cells by Targeting High Mobility Group Box 1 via Janus Activated Kinase/Signal Transducer and Activator of Transcription Pathway. Sabah Akhtar, et al. Cancers (Basel). 2022 Nov;14(22):5621. PMC9688888, F9
Pathway figure: Guggulsterone Induces Apoptosis in Multiple Myeloma Cells by Targeting High Mobility Group Box 1 via Janus Activated Kinase/Signal Transducer and Activator of Transcription Pathway
